# ONECUT1 (one cut homeobox 1)

Organism: Homo sapiens
Source: TRRUST v2
Content: regulatory links found by sentence-based text mining and checked by hand

Activated targets (1):
- PROC (protein C, inactivator of coagulation factors Va and VIIIa): PMID 9553065

Targets, direction not stated (1):
- MITF (melanocyte inducing transcription factor): PMID 11478782
